# Globo-B
KEGG glycan G13341
Also called: Type IV B antigen; (Gal)4 (GalNAc)1 (Glc)1 (LFuc)1 (Cer)1

Properties
  Mass: 1160 (Cer)
  Composition: (Gal)4 (GalNAc)1 (Glc)1 (LFuc)1 (Cer)1

Reactions
  Globo-H + UDP-D-galactose <=> Globo-B + UDP (R13172, EC 2.4.1.37)

Pathways
  Glycosphingolipid biosynthesis - globo and isoglobo series (map00603)
  Metabolic pathways (map01100)

Networks
  Blood group carbohydrate antigen biosynthesis (nt06035)

Classification
  Blood groups and carbohydrate antigens [br08110.html] > ABO blood group
  Glycan epitopes [br08111.html]

References
  Varki A et al. Essentials of Glycobiology Cold Spring Harbor Laboratory Press (2022) PMID:35536922
